RHEA:35095: choline trimethylamine-lyase

Enzyme classification: EC 4.3.99.4, choline trimethylamine-lyase
Equation: choline = trimethylamine + acetaldehyde
Left side:
- choline: CHEBI:15354; formula C5H14NO, charge 1; SMILES C[N+](C)(C)CCO
Right side:
- trimethylamine [trimethylammonium]: CHEBI:58389; formula C3H10N, charge 1; SMILES C[NH+](C)C
- acetaldehyde: CHEBI:15343; formula C2H4O, charge 0; SMILES CC=O
Reaction SMILES (left to right): C[N+](C)(C)CCO>>C[NH+](C)C.[H]C(C)=O
Status: approved, chemically balanced.
Gene Ontology function: GO:0120525 choline trimethylamine lyase activity
Cross-references: MetaCyc RXN-13946; KEGG R10285

Enzymes curated in Swiss-Prot (1 proteins, 1 organisms):
- Oleidesulfovibrio alaskensis (strain ATCC BAA-1058 / DSM 17464 / G20) (Desulfovibrio alaskensis): cutC, Choline trimethylamine-lyase (Q30W70; experimental; PMID:23151509)

Literature: PMID:23151509
